GINsim logical model, repository saran-pankaew/autophagy: Atg_stress_v10 (part 2 of 2)

- Cytochrome C: symbol Cyt_C; levels 0-1. MOMP [1,max] ; positive "Apoptosis Regulation at the Mitochondrial Outer Membrane" PMID : 24453042
- Caspase 9/APAF1 complexe: symbol Caspase9_APAF1_C; levels 0-1. Cyt_C [1,max] ; positive "Caspases: a molecular switch node in the crosstalk between autophagy and apoptosis." PMID : 25285039
- Caspase3/6/7 complexe: symbol Caspase_3_6_7_C; levels 0-1. Caspase9_APAF1_C [1,max] ; positive "Caspases: a molecular switch node in the crosstalk between autophagy and apoptosis." PMID : 25285039
- BIM: symbol BCL2L11; levels 0-1. BCL2L11  JNK [1,max] ; negative Fact : Phopshorilation by JNK prevent the interaction of BIM with BCN1 "Self-consumption: the interplay of autophagy and apoptosis" PMID : 24401948  NFkappaB [1,max] ; negative Fact : downregulation of transcription by NFkappaB "Regulation of autophagy by stress-responsive transcription factors" PMID : 23726895  "The impact of the endoplasmic reticulum protein-folding environment on cancer development" PMID: 25145482 "Mechanisms of ER Stress-Mediated Mitochondrial Membrane Permeabilization" PMID: 20169117
- JNK: symbol MAPK8; levels 0-1. PKD [1,max] ; positive Fact : PKD phosphorilate JNK, activating its pathways. Organism : HEK293 Confidence : 8/10 "DAP kinase regulates JNK signaling by binding and activating protein kinase D under oxidative stress" PMID : 17703233  SQSTM1 [1,max] ; negative Fact : SQSTM1 interact and inhibit MAPK8 (JNK) through its PB1 domain "p62: a versatile multitasker takes on cancer" PMID : 22424619  JIP [1,max] ; positive Kinesin-1 [1,max] ; positive Fact : JIP and Kinesin-1 are activated when Tubulin is hyperacetilated during starvation, allowing them to activated JNK, notably its activity of direupti
- 14-3-3: symbol YWHAB; levels 0-1
- PINK1: levels 0-1. PINK1   MOMP [1,max] ; positive Fact : Dissipation of the ΔΨm caused by MOMP leads to the accumulation of PINK1 (wich is not degraded anymore) on the mytochondry membrane. "Self-consumption: the interplay of autophagy and apoptosis" PMID : 24401948
- PARKIN: symbol PARK2; levels 0-1. PARK2   PINK1 [1,max] ; positive Fact : PARKIN is recruited and phosphorilated by PINK1 "Self-consumption: the interplay of autophagy and apoptosis" PMID : 24401948
- Caspase 8: symbol CASP8; levels 0-1. CASP8   TNF_R_or_DR [1,max] ; positive FLIP [1,max] ; negative Fact : CASP8 is activated be TNF receptors or Death receptors. This activation is competitively inhibited by FLIP activation. "Self-consumption: the interplay of autophagy and apoptosis" PMID : 24401948 "Caspases: a molecular switch node in the crosstalk between autophagy and apoptosis." PMID : 25285039
- DAPK: symbol DAPK1; levels 0-1. DAPK1  ERK [1,max] ; positive Fact : Phosphorilation of DAPK at Ser 735 by ERK increase its catalitic activity. "The Beclin 1 network regulates autophagy and apoptosis" PMID : 21311563  TP53_nuc [1,max] ; positive Fact : Transcription activation of DAPK1 by TP53 "Regulation of autophagy by stress-responsive transcription factors" PMID : 23726895  Ca_cyto [1,max] ; positive Fact : cytosolic calcium can activate DAPK1 "Calcium homeostasis and ER stress in control of autophagy in cancer cells" PMID: 25821797
- ERK_cytosolique: symbol MAP3K; levels 0-1. MAP3K  MAP2K1 [1,max] ; positive Fact : Post-translationnal activation "A Non-canonical MEK_ERK Signaling Pathway Regulates Autophagy via Regulating Beclin 1" PMID : 19520853
- PKD: symbol PRKD1; levels 0-1. PRKD1    DAPK [1,max] ; positive Fact : DAPK phosphorilate PKD, wich increase its kinase activity toward JNK Organism : HEK293 Confidence : 8/10 "DAP kinase regulates JNK signaling by binding and activating protein kinase D under oxidative stress" PMID : 17703233
- MEK: symbol MAP2K1; levels 0-1. PRKA [1,max] ; positive Fact : MAP2K1 (MEK) is a downstream target of PRKA under starvation condition "A Non-canonical MEK_ERK Signaling Pathway Regulates Autophagy via Regulating Beclin 1" PMID : 19520853  RAF [1,max] ; positive Fact : This is a canonical pathway of MAP2K activation. "RAS Interaction with PI3K: More Than Just Another Effector Pathway" PMID : 21779497
- Lysosome production: symbol Lysosome_prod; levels 0-1. TFEB [1,max] ; positive Fact : TFEB activate the transcription of various genes implicated in the production of lysosomes "A Non-canonical MEK_ERK Signaling Pathway Regulates Autophagy via Regulating Beclin 1" PMID : 19520853
- BCL2: levels 0-1. Keap1 [1,max] ; negative Fact : Keap1 et Bcl-2 coprécipite (vice versa). Interaction avec le domaine BH2 de Bcl-2. Cela entraine l'ubiquitination et la degradation de Bcl-2. Correlation inverse entre l'expression proteique de Keap1 et Bcl-2. Anti-oxidant TBHQ disrupt this interaction. Personnal comment : Strong methodology Confidence : 9/10 "INrf2 (Keap1) targets Bcl-2 degradation and controls cellular apoptosis" PMID : 20865015   MAPK8 [1,max] ; negative Fact : MAPK8 (JNK) both prevent the interaction of BCL2 with BECN1 and prevent its antiapoptotic action "Self-consumption: the interplay of
- H2O2: levels 0-1. "The IP3 receptor–mitochondria connection in apoptosis and autophagy" PMID: 21146562
- MTOR_C2: levels 0-1. TSC2 [1,max] ; positive "The PTEN–PI3K pathway of feedbacks and cross-talks" PMID : 18794886
- BID: levels 0-1. CASP8 [1,max] ; positive Fact : BID is cleaved by caspase 8, and its cleaved form can activate MOMP through BAX and BAK. "Fractional killing arises from cell‐to‐cell variability in overcoming a caspase activity threshold" PMID: 25953765
- FLIP: levels 0-1. [CORRECTED 2026-09: FLIP now downstream of NFkappaB, not TNF_R_or_DR directly - FLIP/CFLAR is an NF-kB target gene induced after receptor engagement (Micheau & Tschopp 2003; Kreuz 2001), not simultaneous with it.]   "Caspases: a molecular switch node in the crosstalk between autophagy and apoptosis." PMID : 25285039
- RAS: levels 0-1. SOS [1,max] ; positive Fact : RAS is activated by SOS, following RTKs activation. "RAS Interaction with PI3K: More Than Just Another Effector Pathway" PMID : 21779497
- RAF: levels 0-1. RAS [1,max] ; positive Fact : Activated RAS activates RAF "RAS Interaction with PI3K: More Than Just Another Effector Pathway" PMID : 21779497
- SOS: levels 0-1. GRB2 [1,max] ; positive Fact : when GRB2 is bound to RTK, it activates SOS. "RAS Interaction with PI3K: More Than Just Another Effector Pathway" PMID : 21779497
- GRB2: levels 0-1. RTK [1,max] ; positive Fact : Ligand bound RTK bind GRB2 "RAS Interaction with PI3K: More Than Just Another Effector Pathway" PMID : 21779497
- GAB: levels 0-1. GRB2 [1,max] ; positive Fact : When GRB2 is bound to RTK, it can bind GAB. "RAS Interaction with PI3K: More Than Just Another Effector Pathway" PMID : 21779497
- EGFR: levels 0-1. Growth_factor [1,max] ; positive Fact: Receptor Tyrosine Kinases are activated by binding of growth factors "RAS Interaction with PI3K: More Than Just Another Effector Pathway" PMID : 21779497
- Insuline: levels 0-1; fixed
- JIP: levels 0-1. Tubulin [1,max] ; positive Fact : Tubulin hyperacitaltion is required for the activity of JIP toward JNK "Starvation-induced Hyperacetylation of Tubulin Is Required for the Stimulation of Autophagy by Nutrient Deprivation" PMID: 20484055
- Kinesin_1: levels 0-1. Tubulin [1,max] ; positive Fact : Tubulin acetilation is required for kinesin-1 to bind MAPK8 and activate it. "Starvation-induced Hyperacetylation of Tubulin Is Required for the Stimulation of Autophagy by Nutrient Deprivation" PMID: 20484055
- Tubulin: levels 0-1. AA_Starvation [1,max] ; positive Fact : During starvation, Tubulin is hyperacetylated, changing its conformation and modulating its protein environement. "Starvation-induced Hyperacetylation of Tubulin Is Required for the Stimulation of Autophagy by Nutrient Deprivation" PMID: 20484055
- WIPI-1: symbol WIPI_1; levels 0-1. PI3P [1,max] ; positive Fact : WIPI-1 bind to PI3P produced by PIK3C3 and participate in autophagosome formation. "Calcium-permeable ion channels in control of autophagy and cancer." PMID: 24106480
- SP1: levels 0-1. mRNA_SP1 [1,max] ; positive "Sp1 is involved in H2O2-induced PUMA gene expression and apoptosis in colorectal cancer cells" PMID: 18811981 "Sp1 and p73 activate PUMA following serum starvation" PMID: 18579560
- mRNA_BBC3: levels 0-1. SP1 [1,max] ; positive Fact : SP1 and BBC3 seems to mediate apoptosis when ROS levels are high. SP1 is a transcription factor of BBC3. MRNA_BBC3 increase when H2O2 level is high, and silencing of SP1 suppress this effect. "Sp1 is involved in H2O2-induced PUMA gene expression and apoptosis in colorectal cancer cells" PMID: 18811981 "Sp1 and p73 activate PUMA following serum starvation" PMID: 18579560
- ER_stress: levels 0-1. Glucose_starv [1,max] ; positive O_stress [1,max] ; positive  AA_Starvation [1,max] ; positive Fact : During AA starv, UPR is triggered "ATF4-dependent transcription mediates signaling of amino acid limitation." PMID: 19800252
- Glucose_starvation: symbol Glucose_starv; levels 0-1; fixed
- Ca_cyto: levels 0-1. ER_stress [1,max] ; positive Fact : During ER_stress, Calcium is released in the cytosole, wich activate CAMKKB and DAPK1 "Calcium homeostasis and ER stress in control of autophagy in cancer cells" PMID: 25821797
- CAMKKB: levels 0-1. Ca_cyto [1,max] ; positive Fact : cytosolic Calcium can activate CAMMKB, wich activates PRKA "Calcium homeostasis and ER stress in control of autophagy in cancer cells" PMID: 25821797
- IRE1: levels 0-1. ER_stress [1,max] ; positive Fact : IRE1 is activated by ER_stress "Calcium homeostasis and ER stress in control of autophagy in cancer cells" PMID: 25821797
- IP3R: levels 0-1. ER_stress [1,max] ; positive Fact : During ER-stre, IP3R is placed in front of VDAC mitochondrial channels, hence they transfer Calcium to the mitochondria. They also release some calcium in the cytoplasm. "The IP3 receptor–mitochondria connection in apoptosis and autophagy" PMID: 21146562
- IP3R in phase with VDAC: symbol IP3R_VDAC; levels 0-1. IP3R [1,max] ; positive Fact : when the VDAC and IP3R at in front of each other and IP3R is activated, Ca is transfered to the mitochondria "The IP3 receptor–mitochondria connection in apoptosis and autophagy" PMID: 21146562
- Mitochondrial_overcharge: symbol Mito_overcharge; levels 0-1. IP3R_VDAC [1,max] ; positive Fact : Transfer of Ca in the mitochondria through IP3R and VDAC overactivate mitochondria, thus gradually damaging it and producing ROS. "The IP3 receptor–mitochondria connection in apoptosis and autophagy" PMID: 21146562
- mRNA_CHOP: levels 0-1. ATF4 [1,max] ; positive Fact : CHOP transcription is increased during ER stress, because of ATF4 transcription factor. "The impact of the endoplasmic reticulum protein-folding environment on cancer development" PMID: 25145482 "Mechanisms of ER Stress-Mediated Mitochondrial Membrane Permeabilization" PMID: 20169117
- CHOP: levels 0-1. mRNA_CHOP [1,max] ; positive Fact : when chop is activated, it can induce the transcription of BCL2L11 "Mechanisms of ER Stress-Mediated Mitochondrial Membrane Permeabilization" PMID: 20169117 "The impact of the endoplasmic reticulum protein-folding environment on cancer development" PMID: 25145482
- mRNA_BCL2: levels 0-1
- mRNA_BCL2L11: levels 0-1. "Mechanisms of ER Stress-Mediated Mitochondrial Membrane Permeabilization" PMID: 20169117 "The impact of the endoplasmic reticulum protein-folding environment on cancer development" PMID: 25145482
- CHOP_sustained: levels 0-1. CHOP [1,max] ; positive Fact: during prolonged ER stress, it seems that the sustained activity of CHOP allow BCL2L11 to escpae from its inhibition (notably MAPK8) "Mechanisms of ER Stress-Mediated Mitochondrial Membrane Permeabilization" PMID: 20169117 "The impact of the endoplasmic reticulum protein-folding environment on cancer development" PMID: 25145482
- ROMO1: levels 0-1
- mRNA_ROMO1: levels 0-1
- mRNA_ATF4: levels 0-1. EIF2AK3 [1,max] ; positive Fact : During UPR, ATF4 expression is induced by PERK (and also by GCN2). "ATF4-dependent transcription mediates signaling of amino acid limitation." PMID: 19800252
- ATF4: levels 0-1
- mRNA_SP1: levels 0-1. H2O2 [1,max] ; positive Fact : SP1 mRNA level increase when H202 levels are high. "Sp1 is involved in H2O2-induced PUMA gene expression and apoptosis in colorectal cancer cells" PMID: 18811981 "Sp1 and p73 activate PUMA following serum starvation" PMID: 18579560
- SP1_sustained: levels 0-1
- DNA_damage: levels 0-1; fixed
- CDKN2A: levels 0-1
- p21_sustained: levels 0-1
- Senescence: levels 0-1
- Autophagy: levels 0-1
- SQSTM1: levels 0-1

Logical rules
- Apoptosis: level 1 if Caspase_3_6_7_C; otherwise 0
   inputs: Caspase3/6/7 complexe (activates)
- Proliferation: level 1 if EIF4E and Cell_cycle; otherwise 0
   inputs: eIF4E (activates), Cell_cycle (activates)
- Nrf2: level 1 if not KEAP1 and not GSK3A and EIF2AK3; otherwise 0
   inputs: Keap1 (inhibits), PERK (activates), GSK-3 (inhibits)
- Keap1: otherwise 0
   inputs: p21_CDKN1A_waf1 (inhibits), H2O2 (inhibits), O_stress (inhibits)
- GSK-3: level 1 if not AKT1 and not RPS6KB1; otherwise 0
   inputs: S6K (inhibits), Akt (inhibits)
- Nqo1: otherwise 0
   inputs: Nrf2 (activates)
- LKB1: level 1 if ATM; otherwise 0
   inputs: ATM (activates)
- p38_alpha: level 1 if STK11; otherwise 0
   inputs: LKB1 (activates)
- ATM: level 1 if O_stress; level 1 if O_stress or DNA_damage; otherwise 0
   inputs: DNA_damage (activates), O_stress (activates)
- Ulk_Complexe: level 1 if ATG13 and ULK1 and RB1CC1 and TRAF6; otherwise 0
   inputs: Atg13 (activates), TRAF6 (activates), FIP200 (activates), Ulk1 (activates)
- p21_CDKN1A_waf1: level 1 if TP53_nuc; otherwise 0
   inputs: p53_nuclear (activates)
- p53_nuclear: level 1 if NQO1 and not MDM2 and not FOXO; otherwise 0
   inputs: Mdm2 (inhibits), FOXO (inhibits), Nqo1 (activates)
- FOXO: level 1 if not AKT1 and O_stress and not MAPK8; otherwise 0
   inputs: JNK (inhibits), O_stress (activates), Akt (inhibits)
- mTor_C1: level 1 if RPTOR and RHEB and not FKBP8; otherwise 0
   inputs: Raptor (activates), Rheb (activates), FKBP38 (inhibits)
- Atg13: level 1 if not MTOR; otherwise 0
   inputs: mTor_C1 (inhibits)
- FIP200: level 1 if not TP53_cyto; otherwise 0
   inputs: p53_cyto (inhibits)
- p53_cyto: level 1 if NQO1 and not MDM2 and FOXO and not AA_Starvation; otherwise 0
   inputs: Mdm2 (inhibits), FOXO (activates), AA_Starvation (inhibits), Nqo1 (activates)
- Ulk1: level 1 if PRKA and not MTOR; otherwise 0
   inputs: AMPK (activates), mTor_C1 (inhibits)
- AMPK: level 1 if (STK11 or CAMKKB or AA_Starvation or not Growth_factor) and not ULK1; otherwise 0
   inputs: LKB1 (activates), CAMKKB (activates), AA_Starvation (activates), Ulk1 (inhibits), Growth_factor (inhibits)
- PERK: level 1 if ER_stress; otherwise 0
   inputs: ER_stress (activates)
- Raptor: level 1 if not PRKA and RRAGA; otherwise 0
   inputs: AMPK (inhibits), RagA_and_B (activates)
- TSC2_C: level 1 if PRKA and not AKT1; otherwise 0
   inputs: AMPK (activates), Akt (inhibits)
- AMBRA1: level 1 if ULK1 and not MTOR and not Caspase_3_6_7_C; otherwise 0
   inputs: mTor_C1 (inhibits), Ulk1 (activates), Caspase3/6/7 complexe (inhibits)
- Mdm2: level 1 if (NFE2L2 or AKT1) and not ATM; otherwise 0
   inputs: Nrf2 (activates), ATM (inhibits), Akt (activates)
- Bcl2_BECN1_complexe: level 1 if not MAP3K and not MAPK8 and not DAPK1 and BECN1 and BCL2 and not BBC3; otherwise 0
   inputs: JNK (inhibits), Puma (inhibits), ERK_cytosolique (inhibits), Beclin1 (activates), BCL2 (activates), DAPK (inhibits)
- Beclin1: level 1 if not BCL2_BECN1_C and Ulk_C and AMBRA1 and TRAF6 and not BCL2L11 and not Caspase_3_6_7_C and not YWHAB; otherwise 0
   inputs: AMBRA1 (activates), BIM (inhibits), TRAF6 (activates), Ulk_Complexe (activates), Bcl2_BECN1_complexe (inhibits), 14-3-3 (inhibits), Caspase3/6/7 complexe (inhibits)
- Akt: level 1 if (PIK3CA and not PPP2R) or (MTOR_C2 and PIK3CA); otherwise 0
   inputs: PP2A (inhibits), PI3K_C1 (activates), MTOR_C2 (activates)
- PI3K_C1: level 1 if not PTEN and not IKBKB and (PDGFRA or IRS1 or EGFR or GAB or RAS); otherwise 0
   inputs: IRS1 (activates), RAS (activates), PTEN (inhibits), IKBKB (inhibits), EGFR (activates), PDGFRA_and_B (activates), GAB (activates)
- RagA_and_B: level 1 if not AA_Starvation or Autop_digestion; otherwise 0
   inputs: AA_Starvation (inhibits), Autop_digestion (activates)
- Atg14L: level 1 if BECN1; otherwise 0
   inputs: Beclin1 (activates)
- VPS34: level 1 if BECN1 and (ATG14 or UVRAG); otherwise 0
   inputs: Beclin1 (activates), UVRAG_Free (activates), Atg14L (activates)
- Rab7: level 1 if UVRAG and MON1A; otherwise 0
   inputs: Mon1_Ccz1_C (activates), UVRAG_Free (activates)
- UVRAG_Free: level 1 if PIK3C3; otherwise 0
   inputs: VPS34 (activates)
- PI3P: level 1 if PIK3C3; otherwise 0
   inputs: VPS34 (activates)
- LC3-II: level 1 if ATG3; otherwise 0
   inputs: Atg3 (activates)
- Atg3: level 1 if Atg16L_Atg5_Atg12; otherwise 0
   inputs: Atg16L_Atg5_Atg12 (activates)
- S6K: level 1 if MTOR; otherwise 0
   inputs: mTor_C1 (activates)
- IRS1: level 1 if not RPS6KB1 and Insuline; otherwise 0
   inputs: Insuline (activates), S6K (inhibits)
- PTEN: level 1 if ROCK and not NEDD4; otherwise 0
   inputs: ROCK (activates), NEDD4-1 (inhibits)
- Autophago_synthesis: level 1 if MAP1LC3A_II and WIPI_1; otherwise 0
   inputs: LC3-II (activates), WIPI-1 (activates)
- Autophagosome_maturation: level 1 if RAB7A and Atphgo_form; otherwise 0
   inputs: Autophago_synthesis (activates), Rab7 (activates)
- Rheb: level 1 if not TSC2; otherwise 0
   inputs: TSC2_C (inhibits)
- FKBP38: level 1 if not RHEB; otherwise 0
   inputs: Rheb (inhibits)
- PP2A: level 1 if FOXO; otherwise 0
   inputs: FOXO (activates)
- PDGFRA_and_B: level 1 if not MTOR; otherwise 0
   inputs: mTor_C1 (inhibits)
- eIF4E: level 1 if not EIF4EBP1; otherwise 0
   inputs: 4E-BP1 (inhibits)
- RhoA: level 1 if not PIK3CA; otherwise 0
   inputs: PI3K_C1 (inhibits)
- ROCK: level 1 if RHOA; otherwise 0
   inputs: RhoA (activates)
- NEDD4-1: level 1 if PIK3CA; otherwise 0
   inputs: PI3K_C1 (activates)
- 4E-BP1: level 1 if not MTOR; otherwise 0
   inputs: mTor_C1 (inhibits)
- TRAF6: level 1 if AMBRA1; otherwise 0
   inputs: AMBRA1 (activates)
- TFEB: level 1 if not MTOR and not MAP3K; otherwise 0
   inputs: ERK_cytosolique (inhibits), mTor_C1 (inhibits)
- cMyc: level 1 if not AMBRA1 and not GSK3A and MAP3K; otherwise 0
   inputs: AMBRA1 (inhibits), ERK_cytosolique (activates), GSK-3 (inhibits)
- Mon1_Ccz1_C: level 1 if PI3P; otherwise 0
   inputs: PI3P (activates)
- Atg16L_Atg5_Atg12: level 1 if PI3P; otherwise 0
   inputs: PI3P (activates)
- NFκB: level 1 if not NFKBIA; otherwise 0
   inputs: IκB (inhibits)
- IKBKB: level 1 if TRAF6 or TNF_R_or_DR; otherwise 0
   inputs: TNF_receptor and trail receptor (activates), TRAF6 (activates)
- IκB: level 1 if not IKBKB; otherwise 0
   inputs: IKBKB (inhibits)
- Autop_digestion: level 1 if Atphgo_mat; otherwise 0
   inputs: Autophagosome_maturation (activates)
- pRB: level 1 if p21; level 1 if p21 or CDKN2A; otherwise 0
   inputs: p21_CDKN1A_waf1 (activates), CDKN2A (activates)
- Cell_cycle: level 1 if not pRB; otherwise 0
   inputs: pRB (inhibits)
- Bax: level 1 if not BCL2 and (BID or BCL2L11 or BBC3); otherwise 0
   inputs: Puma (activates), BIM (activates), BCL2 (inhibits), BID (activates)
- Puma: level 1 if (mRNA_BBC3 and not Atphgo_mat) or (mRNA_BBC3 and SP1_sustained); otherwise 0
   inputs: mRNA_BBC3 (activates), Autophagosome_maturation (inhibits), SP1_sustained (activates)
- Mitoch permeability: level 1 if BAX and not (PARK2 and Atphgo_mat); otherwise 0
   inputs: Autophagosome_maturation (inhibits), Bax (activates), PARKIN (inhibits)
- Cytochrome C: level 1 if MOMP; otherwise 0
   inputs: Mitoch permeability (activates)
- Caspase 9/APAF1 complexe: level 1 if Cyt_C; otherwise 0
   inputs: Cytochrome C (activates)
- Caspase3/6/7 complexe: level 1 if Caspase9_APAF1_C or CASP8; otherwise 0
   inputs: Caspase 9/APAF1 complexe (activates), Caspase 8 (activates)
- BIM: level 1 if (mRNA_BCL2L11 and not MAPK8 and not Atphgo_mat) or (mRNA_BCL2L11 and CHOP_sustained); otherwise 0
   inputs: JNK (inhibits), CHOP_sustained (activates), Autophagosome_maturation (inhibits), mRNA_BCL2L11 (activates)
- JNK: level 1 if PRKD1 or (Kinesin_1 and JIP) or IRE1; otherwise 0
   inputs: IRE1 (activates), PKD (activates), JIP (activates), Kinesin_1 (activates)
- 14-3-3: level 1 if AKT1; otherwise 0
   inputs: Akt (activates)
- PINK1: level 1 if MOMP; otherwise 0
   inputs: Mitoch permeability (activates)
- PARKIN: level 1 if PINK1; otherwise 0
   inputs: PINK1 (activates)
- Caspase 8: level 1 if TNF_R_or_DR and not FLIP; otherwise 0
   inputs: TNF_receptor and trail receptor (activates), FLIP (inhibits)
- DAPK: level 1 if MAP3K or Ca_cyto; otherwise 0
   inputs: ERK_cytosolique (activates), Ca_cyto (activates)
- ERK_cytosolique: level 1 if MAP2K1; otherwise 0
   inputs: MEK (activates)
- PKD: level 1 if DAPK1; otherwise 0
   inputs: DAPK (activates)
- MEK: level 1 if PRKA or RAF; otherwise 0
   inputs: AMPK (activates), RAF (activates)
- Lysosome production: level 1 if TFEB; otherwise 0
   inputs: TFEB (activates)
- BCL2: level 1 if not KEAP1 and not MAPK8 and mRNA_BCL2; otherwise 0
   inputs: Keap1 (inhibits), JNK (inhibits), mRNA_BCL2 (activates)
- H2O2: level 1 if Mito_overcharge or ROMO1; otherwise 0
   inputs: Mitochondrial_overcharge (activates), ROMO1 (activates)
- MTOR_C2: level 1 if TSC2; otherwise 0
   inputs: TSC2_C (activates)
- BID: level 1 if CASP8; otherwise 0
   inputs: cMyc (activates), Caspase 8 (activates)
- FLIP: level 1 if NFkappaB; otherwise 0
   inputs: NFκB (activates)
- RAS: level 1 if SOS; otherwise 0
   inputs: SOS (activates)
- RAF: level 1 if RAS; otherwise 0
   inputs: RAS (activates)
- SOS: level 1 if GRB2; otherwise 0
   inputs: GRB2 (activates)
- GRB2: level 1 if EGFR; otherwise 0
   inputs: EGFR (activates)
- GAB: level 1 if GRB2; otherwise 0
   inputs: GRB2 (activates)
- EGFR: level 1 if Growth_factor; otherwise 0
   inputs: Growth_factor (activates)
- JIP: level 1 if Tubulin; otherwise 0
   inputs: Tubulin (activates)
- Kinesin_1: level 1 if Tubulin; otherwise 0
   inputs: Tubulin (activates)
- Tubulin: level 1 if AA_Starvation; otherwise 0
   inputs: AA_Starvation (activates)
- WIPI-1: level 1 if PI3P; otherwise 0
   inputs: PI3P (activates)
- SP1: level 1 if mRNA_SP1; otherwise 0
   inputs: mRNA_SP1 (activates)
- mRNA_BBC3: level 1 if SP1 or CHOP_sustained; otherwise 0
   inputs: CHOP_sustained (activates), SP1 (activates)
- ER_stress: level 1 if O_stress or Glucose_starv or AA_Starvation; otherwise 0
   inputs: AA_Starvation (activates), O_stress (activates), Glucose_starvation (activates)
- Ca_cyto: level 1 if ER_stress; otherwise 0
   inputs: ER_stress (activates)
- CAMKKB: level 1 if Ca_cyto; otherwise 0
   inputs: Ca_cyto (activates)
- IRE1: level 1 if ER_stress; otherwise 0
   inputs: ER_stress (activates)
- IP3R: level 1 if ER_stress; otherwise 0
   inputs: ER_stress (activates)
- IP3R in phase with VDAC: level 1 if IP3R; otherwise 0
   inputs: IP3R (activates)
- Mitochondrial_overcharge: level 1 if IP3R_VDAC; otherwise 0
   inputs: IP3R in phase with VDAC (activates)
- mRNA_CHOP: level 1 if ATF4; otherwise 0
   inputs: ATF4 (activates)
- CHOP: level 1 if mRNA_CHOP; otherwise 0
   inputs: mRNA_CHOP (activates)
- mRNA_BCL2: level 1 if not CHOP; otherwise 0
   inputs: CHOP (inhibits)
- mRNA_BCL2L11: level 1 if CHOP or TP53_nuc; otherwise 0
   inputs: p53_nuclear (activates), CHOP (activates)
- CHOP_sustained: level 1 if CHOP; otherwise 0
   inputs: CHOP (activates)
- ROMO1: level 1 if mRNA_ROMO1; otherwise 0
   inputs: mRNA_ROMO1 (activates)
- mRNA_ROMO1: level 1 if not Growth_factor; otherwise 0
   inputs: Growth_factor (inhibits)
- mRNA_ATF4: level 1 if EIF2AK3; otherwise 0
   inputs: PERK (activates)
- ATF4: level 1 if mRNA_ATF4; otherwise 0
   inputs: mRNA_ATF4 (activates)
- mRNA_SP1: level 1 if H2O2; otherwise 0
   inputs: H2O2 (activates)
- SP1_sustained: level 1 if SP1; otherwise 0
   inputs: SP1 (activates)
- CDKN2A: level 1 if ATM; otherwise 0
   inputs: ATM (activates)
- p21_sustained: level 1 if p21; otherwise 0
   inputs: p21_CDKN1A_waf1 (activates)
- Senescence: level 1 if (pRB and p21_sustained) or (pRB and CDKN2A); otherwise 0
   inputs: pRB (activates), p21_sustained (activates), CDKN2A (activates)
- Autophagy: level 1 if Atphgo_form or Atphgo_mat; otherwise 0
   inputs: Autophago_synthesis (activates), Autophagosome_maturation (activates)
- SQSTM1: level 1 if not Autop_digestion; otherwise 0
   inputs: Autop_digestion (inhibits)